Mllt6: innate immunity interactions
Curated in InnateDB. Organism: Mus musculus.

- Stat4 interacts with Mllt6 (transcriptional regulation; Mllt6 dna). chromatin immunoprecipitation array, CD4-positive helper T cell, PMID 19710469